Early-stage meristemoid cells?, cotyledon
Arabidopsis_thaliana, GreenCells

Tissue: cotyledon

Published markers (4):
- AT3G06120: MUTE; https://doi.org/10.1016/j.molp.2020.06.010
- AT5G53210: SPCH; https://doi.org/10.1016/j.molp.2020.06.010
- AT5G60880: BASL; https://doi.org/10.1016/j.molp.2020.06.010
- AT4G12970: EPF2?; https://doi.org/10.1016/j.molp.2020.06.010
